Pathway: GMP biosynthesis
Organism: Staphylococcus aureus (strain Mu3 / ATCC 700698)

Class: Purine metabolism

Sub-pathway: GMP from XMP (L-Gln route)
Step 1 of 1: GMP synthase [glutamine-hydrolyzing], gene guaA (SAHV_0388), UniProt A7WY93, EC 6.3.5.2
  XMP + L-glutamine + ATP + H2O = GMP + L-glutamate + AMP + diphosphate + 2 H(+) [RHEA:11680]
  Evidence for the pathway: by sequence model
